# References for The Putative Sulfate Exporter (PSE) Family (TC 2.A.98)

Bruggemann, C., K. Denger, A.M. Cook, and J. Ruff. (2004). Enzymes and genes of taurine and isethionate dissimilation in Paracoccus denitrificans. Microbiology 150: 805-816.
Rein, U., R. Gueta, K. Denger, J. Ruff, K. Hollemeyer, and A.M. Cook. (2005). Dissimilation of cysteate via 3-sulfolactate sulfo-lyase and a sulfate exporter in Paracoccus pantotrophus NKNCYSA. Microbiology 151: 737-747.